A pathway curated in 3 organisms.

Members:
- PTS-dependent dihydroxyacetone kinase 1, dihydroxyacetone-binding subunit DhaK (EC 2.7.1.121), 1 protein: dihydroxyacetone + phosphoenolpyruvate = dihydroxyacetone phosphate + pyruvate
- PTS-dependent dihydroxyacetone kinase 2, dihydroxyacetone-binding subunit DhaK (EC 2.7.1.121), 1 protein: dihydroxyacetone + phosphoenolpyruvate = dihydroxyacetone phosphate + pyruvate
- PEP-dependent dihydroxyacetone kinase 1, ADP-binding subunit DhaL (EC 2.7.1.121), 1 protein: dihydroxyacetone + phosphoenolpyruvate = dihydroxyacetone phosphate + pyruvate
- PEP-dependent dihydroxyacetone kinase 2, ADP-binding subunit DhaL (EC 2.7.1.121), 1 protein: dihydroxyacetone + phosphoenolpyruvate = dihydroxyacetone phosphate + pyruvate
- Triosephosphate isomerase 2 (EC 5.3.1.1), 1 protein: D-glyceraldehyde 3-phosphate = dihydroxyacetone phosphate
- PEP-dependent dihydroxyacetone kinase, dihydroxyacetone-binding subunit DhaK (EC 2.7.1.121), 1 protein: dihydroxyacetone + phosphoenolpyruvate = dihydroxyacetone phosphate + pyruvate
- PEP-dependent dihydroxyacetone kinase, ADP-binding subunit DhaL (EC 2.7.1.121), 1 protein: dihydroxyacetone + phosphoenolpyruvate = dihydroxyacetone phosphate + pyruvate
- PEP-dependent dihydroxyacetone kinase, phosphoryl donor subunit DhaM (EC 2.7.1.121), 1 protein: dihydroxyacetone + phosphoenolpyruvate = dihydroxyacetone phosphate + pyruvate
- PTS-dependent dihydroxyacetone kinase, dihydroxyacetone-binding subunit DhaK (EC 2.7.1.121), 1 protein: dihydroxyacetone + phosphoenolpyruvate = dihydroxyacetone phosphate + pyruvate
- PTS-dependent dihydroxyacetone kinase, ADP-binding subunit DhaL (EC 2.7.1.121), 1 protein: dihydroxyacetone + phosphoenolpyruvate = dihydroxyacetone phosphate + pyruvate
- PTS-dependent dihydroxyacetone kinase, phosphotransferase subunit DhaM (EC 2.7.1.121), 1 protein: dihydroxyacetone + phosphoenolpyruvate = dihydroxyacetone phosphate + pyruvate

Pathway: glycerol degradation (polyol metabolism).
